Rnf5: innate immunity interactions
Curated in InnateDB. Organism: Mus musculus.

Complex of 291 interactors (physical association; G3bp1 rna, Mug1 rna, Sepsecs rna, Kif24 rna, Rtn3 rna, Tmem210 rna, Bpifb5 rna, Bcas1 rna, Mamld1 rna, 4933411K16Rik rna, Mfge8 rna, Tead3 rna, Cope rna, P4htm rna, Dnttip1 rna, Rab11fip2 rna, Dnajc10 rna, Src rna, Fbxo28 rna, Fstl4 rna, Mrpl15 rna, Zc3h10 rna, Mob3b rna, Mt4 rna, Bdkrb1 rna, Hmox1 rna, 6030452D12Rik rna, Ubr3 rna, Ikbke rna, Ctnna1 rna, Dcaf7 rna, Kndc1 rna, Camk1g rna, Dcaf5 rna, Hira rna, Ranbp2 rna, Kpnb1 rna, Mink1 rna, BC025446 rna, 1700019G17Rik rna, Ddx17 rna, Taar9 rna, Pgf rna, Mapk8ip2 rna, Rps2 rna, Slc25a4 rna, Chid1 rna, Slc25a1 rna, Pycrl rna, Tmprss3 rna, Gm6460 rna, Draxin rna, Tnxb rna, Fus rna, Rangap1 rna, Stk17b rna, Gtpbp6 rna, Fgfr4 rna, Miox rna, 2310061C15Rik rna, Tnrc6c rna, Nlrc5 rna, Epn1 rna, Dlst rna, Neu1 rna, Asb13 rna, Rere rna, Luc7l2 rna, Srsf1 rna, Ccnc rna, Ebf4 rna, Chd4 rna, Mknk2 rna, Hadh rna, Scarf2 rna, 2310036O22Rik rna, Acsf2 rna, Cxcr4 rna, Ddi2 rna, Mtch2 rna, Zfp692 rna, Ifngr2 rna, March6 rna, Rundc3a rna, Snhg3 rna, Kpna2 rna, Sox15 rna, BC005537 rna, Hdac10 rna, Pcsk7 rna, Npm3 rna, Pfkl rna, Gabarap rna, Serpina10 rna, Ddx51 rna, Sdk2 rna, Csnk1g2 rna, Pi4ka rna, Rnf115 rna, Sumo3 rna, Gnpat rna, Masp2 rna, Tbrg4 rna, Vamp2 rna, Sdf2l1 rna, Alg9 rna, Cth rna, Parvg rna, Tssk5 rna, Sh3rf1 rna, Zranb2 rna, Sec24c rna, Recql5 rna, Psmd6 rna, Parl rna, Rsl24d1 rna, Rnf5 rna, Mdn1 rna, Rab4b rna, Rexo1 rna, Thumpd3 rna, Atp13a2 rna, Pou2af1 rna, Timm23 rna, Chd3 rna, Tmbim6 rna, Ifrd2 rna, Srsf5 rna, Gnas rna, Smg5 rna, Hnrnpab rna, Mal rna, Pex19 rna, Srpr rna, Rnf4 rna, Olfr1163 rna, Traf2 rna, Bap1 rna, Aspa rna, Shisa5 rna, Acaca rna, Ddx50 rna, Olfr684 rna, Rbx1 rna, Coq6 rna, Dtnb rna, Eif4g1 rna, Morc2a rna, Opn5 rna, Anapc2 rna, Lrrc33 rna, Rabggtb rna, Pdia6 rna, Tcf3 rna, Glt8d1 rna, Wdr61 rna, Inhbb rna, Adnp2 rna, Ilf3 rna, Ubp1 rna, Ranbp3 rna, R3hdm1 rna, Mcm7 rna, Xrn2 rna, Hiat1 rna, Mcm4 rna, Pa2g4 rna, P2rx4 rna, Dand5 rna, Slc29a1 rna, Elovl1 rna, Ccna2 rna, Rbm38 rna, Dtymk rna, Appbp2 rna, ORF61 rna, Mef2d rna, Mkrn1 rna, Tkt rna, Ddx49 rna, Dgkz rna, Amy1 rna, Nat10 rna, Ankzf1 rna, Cabin1 rna, Ptp4a2 rna, Lactb2 rna, Pml rna, Imp3 rna, Polr2d rna, Bst2 rna, Emd rna, 2010204K13Rik rna, D4Wsu53e rna, Lrrc71 rna, Rcl1 rna, Arhgap23 rna, Ahcy rna, Bhlhe40 rna, Cyb5r1 rna, Bag3 rna, Ivns1abp rna, Lphn1 rna, Ak2 rna, Spcs3 rna, Tug1 rna, Nedd8 rna, B4galt1 rna, Pitpnm2 rna, 2410001C21Rik rna, Actc1 rna, Rasal1 rna, Rnf123 rna, TDPOZ1 rna, 1300001I01Rik rna, Xrcc6bp1 rna, Rer1 rna, Cyb5b rna, Pcnp rna, Stmn1 rna, Nup62 rna, Gna11 rna, Ncapd2 rna, Dpp7 rna, Vipas39 rna, Arfgap1 rna, Cd72 rna, Mll2 rna, Klhdc2 rna, Mll3 rna, Rmnd1 rna, 2810008D09Rik rna, Wdr77 rna, Slc35c2 rna, Tlk2 rna, Pdcd6 rna, Irf3 rna, Rgl2 rna, Rrnad1 rna, Clk1 rna, BC005624 rna, Zcchc17 rna, Fermt3 rna, Dync1li1 rna, Ing4 rna, Ace rna, Mettl22 rna, Tef rna, Dnaja3 rna, Pafah1b3 rna, Pdcd11 rna, Atp2a1 rna, Sall1 rna, Ctsa rna, Atg4d rna, Rbm6 rna, Slc25a12 rna, Psmb7 rna, Dctn2 rna, Ino80 rna, Chtop rna, Fbxl3 rna, Bmi1 rna, Csnk1d rna, Arl1 rna, Clcn4-2 rna, Tuba3a rna, Oxct1 rna, Trim25 rna, Tbc1d23 rna, Pnp rna, Mbtd1 rna, Trim11 rna, Akt3 rna, Kif1c rna, Prpsap1 rna, Smap2 rna, Larp1 rna, Olfr456 rna, Supt4h1 rna, Spata2 rna, Uhrf1bp1l rna, Sae1 rna). rna immunoprecipitation, B cell, spleen, PMID 23553835